IFT88: pathway-derived functional interactions
Reactome functional interaction network. Organism: Homo sapiens.

IFT88 acts on [activation] GLI1, GLI2, GLI3, SUFU.
IFT88 is acted on by [activation] CHMP2A, CHMP2B, CHMP3, CHMP4A, CHMP4B, CHMP4C, CHMP6, CHMP7, MVB12A, MVB12B, TSG101, UBAP1, VPS28, VPS37A, VPS37B, VPS37C, VPS37D.
IFT88 is functionally linked, without direction, to [same complex, shared input] CLUAP1, DYNC1H1, DYNC1I1, DYNC1I2, DYNC1LI1, DYNC1LI2, DYNC2H1, DYNC2I1, DYNC2I2, DYNC2LI1, DYNLL1, DYNLL2, DYNLRB1, DYNLRB2, HDAC6, HSF1, HSP90AA1, HSP90AB1, HSPA8, IFT122, IFT140, IFT172, IFT20, IFT22, IFT25, IFT27, IFT43, IFT46, IFT52, IFT56, IFT57, IFT70B, IFT74, IFT80, IFT81, KIF3A, KIF3B, KIF3C, KIFAP3, LAMP2, PRKN, RPS27A, TRAF3IP1, TTC21B, UBA52, UBB, UBC, UBE2N, UBE2V1, VCP, WDR19, WDR35.
IFT88 is functionally linked, without direction, to [same reaction] FUZ, INTU, KIF7, MKS1, OFD1, RPGRIP1L.